Tryptophan synthase (TRP5, UniProt P00931)

Organism: Saccharomyces cerevisiae S288C
EC: 4.2.1.20

Reactions catalysed:
Indoleglycerol phosphate => Indole + D-Glyceraldehyde 3-phosphate
L-Serine + Indole => Water + L-Tryptophan